Compound: 3-O-(alpha-D-Mannosyl)-L-threonyl-[protein]
KEGG compound C20722
Also called: [Protein]-3-O-(alpha-D-mannosyl)-L-threonine; O-D-Mannosylprotein

Properties:
  Formula: C11H18N2O8R2

Reactions:
  UDP-N-acetyl-alpha-D-glucosamine + 3-O-(alpha-D-Mannosyl)-L-threonyl-[protein] <=> UDP + 3-O-[N-Acetyl-beta-D-glucosaminyl-(1->4)-alpha-D-mannosyl]-L-threonyl-[protein] (R10596, EC 2.4.1.312)
  Dolichyl phosphate D-mannose + [Protein]-L-threonine <=> Dolichyl phosphate + 3-O-(alpha-D-Mannosyl)-L-threonyl-[protein] (R11399, EC 2.4.1.109)

Comment:
  Generic compound in reaction hierarchy
  3-O-(alpha-D-Mannosyl)-L-serinyl-[protein]

Cross-references:
  PubChem: 254741191
